Cytosolic 5'-nucleotidase 1B (gene NT5C1B, UniProt Q96P26, HMDBP00004, locus 2p24.2); also called Autoimmune infertility-related protein, Cytosolic 5'-nucleotidase IB, cN-IB, cN1B

Organism: Homo sapiens
EC: 3.1.3.5
Location: Cytoplasm
General function: Involved in nucleotide binding
Specific function: Dephosphorylates the 5' and 2'(3')-phosphates of deoxyribonucleotides. Helps to regulate adenosine levels (By similarity).
Domains: 5-nucleotidase (PF06189)

Reactions:
A 5'-ribonucleotide + Water = a ribonucleoside + Phosphate (experimental data)
reaction R00183 (experimental data)
reaction R00511 (experimental data)
reaction R00963 (experimental data)
reaction R01126 (experimental data)
reaction R01227 (experimental data)
reaction R01569 (experimental data)
reaction R01664 (experimental data)
reaction R01968 (experimental data)
reaction R02088 (experimental data)
reaction R02323 (experimental data)
reaction R02719 (experimental data)
reaction R03346 (experimental data)

Associated metabolites:
Magnesium; Deoxycytidine; Adenosine monophosphate; Adenosine; Deoxyguanosine; Cytidine; Cytidine monophosphate; Deoxyadenosine; Guanosine; Inosinic acid; Inosine; Nicotinamide ribotide; Thymidine; Uridine 5'-monophosphate; Uridine; Xanthosine; Nicotinamide riboside; Deoxyadenosine monophosphate; 2'-Deoxyguanosine 5'-monophosphate; Nicotinic acid mononucleotide; dCMP; 5-Thymidylic acid; Guanosine monophosphate; Phosphate; Xanthylic acid; Thymidine 3',5'-cyclic monophosphate; Water; Nicotinic acid ribonucleoside

Pathways:
Nicotinate and nicotinamide metabolism (map00760); Purine metabolism (map00230); Pyrimidine metabolism (map00240)

Gene Ontology:
Biological process: purine nucleobase metabolic process; purine nucleotide catabolic process
Cellular component: cytosol
Component: cytoplasm; intracellular part; cell part
Function: cation binding; magnesium ion binding; 5'-nucleotidase activity; nucleotidase activity; phosphatase activity; phosphoric ester hydrolase activity; hydrolase activity; catalytic activity; nucleotide binding; binding; hydrolase activity, acting on ester bonds; metal ion binding; ion binding
Molecular function: magnesium ion binding; 5'-nucleotidase activity; nucleotide binding
Process: metabolic process; nitrogen compound metabolic process; cellular nitrogen compound metabolic process; nucleobase, nucleoside, nucleotide and nucleic acid metabolic process; nucleobase, nucleoside and nucleotide metabolic process; nucleoside phosphate metabolic process; nucleotide metabolic process

References:
PMID 14702039, PMID 15815621, PMID 15489334, PMID 11690631